A biochemical reaction

## Equation
S-Adenosyl-L-methionine + DNA cytosine <=> S-Adenosyl-L-homocysteine + 5-Methylcytosine in DNA

## Compounds
- S-Adenosyl-L-methionine (C00019, C15H22N6O5S)
- S-Adenosyl-L-homocysteine (C00021, C14H20N6O5S)
- DNA cytosine (C00856, C9H14N3O7P(C5H8O5PR)n(C5H8O5PR)n)
- 5-Methylcytosine in DNA (C02967, C10H16N3O7P(C5H8O5PR)n(C5H8O5PR)n)

## Substrate-product pairs
- S-Adenosyl-L-methionine / S-Adenosyl-L-homocysteine (RC00003)
- DNA cytosine / 5-Methylcytosine in DNA (RC00332)

## Pathways
- Cysteine and methionine metabolism (map00270)
- Metabolic pathways (map01100)

## Modules
- Methionine degradation (M00035)

This reaction is S-adenosyl-L-methionine:DNA (cytosine-5-)-methyltransferase.
KEGG reaction R04858

## Enzymes
- DNA (cytosine-5-)-methyltransferase (EC 2.1.1.37)

## Orthologs
- DNA (cytosine-5)-methyltransferase 1 (DNMT1, dcm, K00558): human DNMT1, DNMT3A, DNMT3B, DNMT3L; Arabidopsis CMT3, CMT1, AT4G08990, MEE57, DMT2, CMT2, MET1; E. coli dcm
- DNA (cytosine-5)-methyltransferase 3 (DNMT3, K17398): human DNMT3A; Arabidopsis DRM2, DRM1, AT5G27650
- DNA (cytosine-5)-methyltransferase 3B (DNMT3B, K17399): human DNMT3B
